EC 3.2.2.B5: 8-oxoguanine DNA glycosylase (BRENDA)
Reaction: DNA containing 8-oxoguanine + H2O = DNA with an abasic site + 8-oxoguanine
Class: Hydrolases > Glycosylases > Hydrolysing N-glycosyl compounds
Synonyms: 8-oxoG DNA glycosylase, 8-oxoguanine DNA glycosylase, Af0371, Afogg enzyme, archaeal GO glycosylase, GO-glycosylase, MJ0724, MjaOgg2, mjOgg, ogg, Ogg2, oxoG DNA glycosylase, Pa-AGOG, Pa-AGOG DNA glycosylase, PAE2237, SSO0904

Protein in Pyrobaculum aerophilum: PAE2237 (Q8ZVK6) [Lingaraju 2009, Lingaraju 2005]
Natural substrates and products in Pyrobaculum aerophilum: DNA containing 8-oxoguanine + H2O -> DNA with an abasic site + 8-oxoguanine (bifunctional enzyme that catalyzes the excision of 8-oxoguanine by cleaving the N-glycosylic bond between the base and the deoxyribose moiety (glycosylase activity) and subsequently cleave the DNA backbone (lyase activity, EC 4.2.99.18)) [Lingaraju 2009]
Substrates and products in Pyrobaculum aerophilum: DNA containing 8-oxoguanine + H2O -> DNA with an abasic site + 8-oxoguanine (at 37°C and 47°C, the enzyme shows a slightly higher rate for the removal of 8-oxoguanine fom the double-stranded DNA substrate as compared to the single stranded substrate. At 5°C, the activity on 8-oxoguanine containing duplex DNA is much more strongly reduced than on the single-stranded substrate. For the double-stranded DNA substrates, the observed rate constants for both base excision and base excision/beta-lyase activity show a small but significant preference for 8-oxoguanine/G as against 8-oxoguanine/C and 8-oxoguanine/A) [Lingaraju 2009]
Variants in Pyrobaculum aerophilum: D172N (binds to 8-oxoguanine containing single-stranded DNA more tightly than double-stranded DNA containing a 8-oxoguanine/cytosine base pair) [Lingaraju 2009]; D172Q (binds to 8-oxoguanine containing single-stranded DNA more tightly than double-stranded DNA containing a 8-oxoguanine/cytosine base pair) [Lingaraju 2009]; D172Q (no detectable glycosylase activity) [Lingaraju 2009]; K140Q (binds to 8-oxoguanine containing single-stranded DNA more tightly than double-stranded DNA containing a 8-oxoguanine/cytosine base pair) [Lingaraju 2009]; Q31E/D218S (almost no glycosylase activity) [Lingaraju 2009]; Q31S (significantly reduced glycosylase activity) [Lingaraju 2009]; W222A (almost no glycosylase activity) [Lingaraju 2009]; W222F (mutant is similarly active as wild type on 8-oxoguanine/C substrates) [Lingaraju 2009]; W69F (mutant is similarly active as wild type on 8-oxoguanine/C substrates) [Lingaraju 2009]
Thermal stability in Pyrobaculum aerophilum: 78 °C (Tm-value for mutant enzyme W69F) [Lingaraju 2009]; 84 °C (Tm-value for mutant enzyme D172Q) [Lingaraju 2009]; 86 °C (Tm-value for mutant enzyme Q31S) [Lingaraju 2009]; 87 °C (Tm-value for mutant enzyme Q31E/D218S) [Lingaraju 2009]; 87 °C (Tm-value for mutant enzyme W222A) [Lingaraju 2009]; 88 °C (Tm-value for mutant enzyme W222F) [Lingaraju 2009]; 93 °C (Tm-value for wild-type enzyme) [Lingaraju 2009]
Crystal structure in Pyrobaculum aerophilum: crystal structure of the enzyme and that of its complex with 8-oxo-guanosine at 1.0 and 1.7 A resolution, respectively, are grown by sitting drops method [Lingaraju 2005]
Cloning in Pyrobaculum aerophilum: expression in Escherichia coli [Lingaraju 2009, Lingaraju 2005]
Names used in Pyrobaculum aerophilum: Pa-AGOG DNA glycosylase (bifunctional enzyme that catalyzes the excision of 8-oxoguanine by cleaving the N-glycosylic bond between the base and the deoxyribose moiety (glycosylase activity) and subsequently cleave the DNA backbone (lyase activity, EC 4.2.99.18)) [Lingaraju 2009]; archaeal GO glycosylase [Lingaraju 2005]; Pa-AGOG DNA glycosylase bifunctional enzyme that catalyzes the excision of 8-oxoguanine by cleaving the N-glycosylic bond between the base and the deoxyribose moiety (glycosylase activity) and subsequently cleave the DNA backbone (lyase activity) [Lingaraju 2005]

Protein in Archaeoglobus fulgidus: ogg (O29876) [Chung 2001]
Natural substrates and products in Archaeoglobus fulgidus: DNA containing 8-oxoguanine + H2O -> DNA with an abasic site + 8-oxoguanine (the enzyme excises an oxidatively-damaged form of guanine. Bifunctional enzyme with both DNA glycosylase and apurinic/apyrimidinic lyase activities) [Chung 2001]
Substrates and products in Archaeoglobus fulgidus: DNA containing 8-oxoguanine + H2O -> DNA with an abasic site + 8-oxoguanine (bifunctional enzyme with both DNA glycosylase and apurinic/apyrimidinic lyase activities. The specificity of DNA glycosylase activity of is compared using 39-mer DNA duplexes containing an 8-oxoG residue opposite each of the four natural DNA bases (A, T, G and C). The enzyme efficiently cleaves oligomers containing 8-oxoG:C and 8-oxoG:G base pairs, less effective on oligomers containing 8-oxoG:T and 8-oxoG:A mispairs. The enzyme catalyzes a beta-elimination reaction at the apurinic site produced by excision of the 8-oxoguanine and thus generates a 5'-phosphate terminus and a 3'-alpha,beta-unsaturated aldehyde sugar terminus at the incision site) [Chung 2001]
Inhibitors (-) in Archaeoglobus fulgidus: NaCl (catalytic activity is inhibited in buffer more than 100 mM NaCl) [Chung 2001]
Subunits in Archaeoglobus fulgidus: monomer (1 * 22000, SDS-PAGE) [Chung 2001]; monomer (1 * 22639, calculated from sequenec) [Chung 2001]; monomer (1 * 23124, mass spectrophotometry) [Chung 2001]
Molecular weight in Archaeoglobus fulgidus: 22000 Da (1 * 22000, SDS-PAGE) [Chung 2001]; 22639 Da (1 * 22639, calculated from sequenec) [Chung 2001]; 23000 Da (gel filtration) [Chung 2001]; 23124 Da (1 * 23124, mass spectrophotometry) [Chung 2001]
pH optimum in Archaeoglobus fulgidus: 8.5 [Chung 2001]
pH range in Archaeoglobus fulgidus: 7.5-10 (pH 7.5: about 50% of maximal activity, pH 10.0: about 50% of maximal activity) [Chung 2001]
Temperature optimum in Archaeoglobus fulgidus: 50 °C (assay at) [Chung 2001]; 60 °C (since the Tm-value of the DNA substrates (39-mer) of is 74°C, the activity above 60°C is not convincible. The actual optimum temperature of the enzyme might be higher than 60°C) [Chung 2001]
Temperature range in Archaeoglobus fulgidus: 40-80 °C (40°C: about 60% of maximal activity, 80°C: about 70% of maximal activity) [Chung 2001]
Thermal stability in Archaeoglobus fulgidus: thermostability of the enzyme is the highest near 0.5 M NaCl [Chung 2001]; 80 °C (pH 7.5 (20 mM TrisCl buffer), denatured irreversibly above 80°C) [Chung 2001]
Cloning in Archaeoglobus fulgidus: overproduced in Escherichia coli as a maltose binding protein(MBP)-Afogg fusion protein [Chung 2001]
Purification in Archaeoglobus fulgidus: overproduced in Escherichia coli [Chung 2001]
Names used in Archaeoglobus fulgidus: 8-oxoG DNA glycosylase [Chung 2001]; Af0371 [Chung 2001]; Afogg enzyme (bifunctional enzyme with both DNA glycosylase and apurinic/apyrimidinic lyase activities) [Chung 2001]

Protein in Methanocaldococcus jannaschii: ogg (Q58134) [Gogos 1999, Faucher 2010, Faucher 2009]
Natural substrates and products in Methanocaldococcus jannaschii: DNA containing 8-oxoguanine + H2O -> DNA with an abasic site + 8-oxoguanine (base excision repair pathway) [Faucher 2009]
Substrates and products in Methanocaldococcus jannaschii: DNA containing 8-oxoguanine + H2O -> DNA with an abasic site + 8-oxoguanine (the enzyme has little specificity for the base opposite 8-oxoguanine. The enzyme has both DNA glycosylase and DNA lyase (beta-elimination) activity, and the combined glycosylase/lyase activity occurs at a rate comparable with the glycosylase activity alone) [Gogos 1999]; DNA containing 8-oxoguanine + H2O -> DNA with an abasic site + 8-oxoguanine (DNA substrate used for glycosylase assay: 5'-TGTCAATAGCAAG-X-GGAGAAGTCAATCGTAGTCT-3' for the damage-containing strand, where X is either 8-oxoguanine or uracil, and 5'-AGACTCACGATTGACTTCTCC-Y-CTTGCTATTGACA-3' for the complementary strand, where Y is either one of the four bases. The enzyme displays little preference for the base opposite 8-oxoguanine) [Faucher 2009]
Function in Methanocaldococcus jannaschii: physiological function (base excision repair pathway) [Faucher 2009]
Variants in Methanocaldococcus jannaschii: K129S (inactive mutant enzyme) [Gogos 1999]
pH optimum in Methanocaldococcus jannaschii: 8.5 (assay at) [Gogos 1999, Faucher 2009]
pH range in Methanocaldococcus jannaschii: 7.3-9.5 (pH 7.3: about 50% of maximal activity, pH 9.5: about 45% of maximal ativity, glycosylase/lyase activity is very similar to that of the glycosylase activity alone) [Gogos 1999]
Temperature optimum in Methanocaldococcus jannaschii: 50 °C (assay at) [Faucher 2009]
Temperature range in Methanocaldococcus jannaschii: 37-50 °C (the enzyme is 6fold more active at 50°C than at 37°C, glycosylase/lyase activity is very similarto that of the glycosylase activity alone) [Gogos 1999]
Thermal stability in Methanocaldococcus jannaschii: 50 °C (3 h, activity is decreased by one-third) [Gogos 1999]; 93 °C (the enzyme is thermally stable, denaturing at 93 °C) [Gogos 1999]
Crystal structure in Methanocaldococcus jannaschii: hanging-drop, vapor-diffusion method at 12°C. A single crystal of the mutant enzyme K129Q in complex with a 15-mer duplex DNA oligonucleotide containing 8-oxoG paired with C is used to collect a 2.7 A data [Faucher 2010]; hanging-drop vapor diffusion at 12°C. A structural comparison with 8-oxoguanine DNA glycosylase 1 and archaeal GO glycosylase suggests that the C-terminal lysine of 8-oxoguanine DNA glycosylase 2 may play a key role in discriminating between guanine and 8-oxoguanine [Faucher 2009]
Cloning in Methanocaldococcus jannaschii: expressed in Escherichia coli [Gogos 1999]
Names used in Methanocaldococcus jannaschii: mjOgg [Gogos 1999]; oxoG DNA glycosylase [Gogos 1999]; MJ0724 (locus name) [Faucher 2010]; Ogg2 [Faucher 2010]; MjaOgg2 (bifunctional enzyme that catalyzes the excision of 8-oxoguanine by cleaving the N-glycosylic bond between the base and the deoxyribose moiety (glycosylase activity) and subsequently cleave the DNA backbone (lyase activity, EC 4.2.99.18)) [Faucher 2009]

Protein in Thermoplasma volcanium: studied in [Minoshima 2014, Fujii 2016]
Natural substrates and products in Thermoplasma volcanium: DNA containing 8-oxoguanine + H2O -> DNA with an abasic site + 8-oxoguanine [Minoshima 2014]
Substrates and products in Thermoplasma volcanium: DNA containing 8-oxoguanine + H2O -> DNA with an abasic site + 8-oxoguanine [Fujii 2016]; enzyme displays DNA glycosylase, and apurinic/apyrimidinic lyase activities on 7,8-dihydro-8-oxoguanine/N (where N is A, T, G, or C) mismatch. The enzyme cannot eliminate U from U/G or T from T/G [Fujii 2016]
KM in Thermoplasma volcanium: 0.00002 mM for DNA containing 8-oxoguanine (pH 7.5, 60°C) [Fujii 2016]
Subunits in Thermoplasma volcanium: x * 25000, SDS-PAGE, x * 26400, calculated from sequence, His-tagged protein [Fujii 2016]
pH optimum in Thermoplasma volcanium: 7.5 [Fujii 2016]
Temperature optimum in Thermoplasma volcanium: 60 °C [Fujii 2016]
Cloning in Thermoplasma volcanium: expressed in Escherichia coli [Minoshima 2014]; expression in Escherichia coli [Fujii 2016]
Purification in Thermoplasma volcanium: recombinant protein [Fujii 2016]
Names used in Thermoplasma volcanium: 8-oxoG DNA glycosylase [Minoshima 2014]; ogg [Minoshima 2014]; TVG_RS00315 [Fujii 2016]

Protein in Saccharolobus solfataricus: ogg (Q97ZK2) [Faucher 2009]
Variants in Saccharolobus solfataricus: K128Q (glycosylase-deficient mutant) [Faucher 2009]
Crystal structure in Saccharolobus solfataricus: hanging-drop vapor diffusion at 12°C [Faucher 2009]
Names used in Saccharolobus solfataricus: 8-oxoguanine DNA glycosylase (bifunctional enzyme that catalyzes the excision of 8-oxoguanine by cleaving the N-glycosylic bond between the base and the deoxyribose moiety (glycosylase activity) and subsequently cleave the DNA backbone (lyase activity, EC 4.2.99.18)) [Faucher 2009]; Ogg2 [Faucher 2009]; SSO0904 (locus name) [Faucher 2009]

Protein in Methanocaldococcus jannaschii DSM 2661: ogg (Q58134) [Gogos 1999, Faucher 2010, Faucher 2009]
Natural substrates and products in Methanocaldococcus jannaschii DSM 2661: DNA containing 8-oxoguanine + H2O -> DNA with an abasic site + 8-oxoguanine (base excision repair pathway) [Faucher 2009]
Substrates and products in Methanocaldococcus jannaschii DSM 2661: DNA containing 8-oxoguanine + H2O -> DNA with an abasic site + 8-oxoguanine (the enzyme has little specificity for the base opposite 8-oxoguanine. The enzyme has both DNA glycosylase and DNA lyase (beta-elimination) activity, and the combined glycosylase/lyase activity occurs at a rate comparable with the glycosylase activity alone) [Gogos 1999]; DNA containing 8-oxoguanine + H2O -> DNA with an abasic site + 8-oxoguanine (DNA substrate used for glycosylase assay: 5'-TGTCAATAGCAAG-X-GGAGAAGTCAATCGTAGTCT-3' for the damage-containing strand, where X is either 8-oxoguanine or uracil, and 5'-AGACTCACGATTGACTTCTCC-Y-CTTGCTATTGACA-3' for the complementary strand, where Y is either one of the four bases. The enzyme displays little preference for the base opposite 8-oxoguanine) [Faucher 2009]

Protein in Pyrobaculum aerophilum DSM 7523: PAE2237 (Q8ZVK6) [Lingaraju 2009, Lingaraju 2005]
Natural substrates and products in Pyrobaculum aerophilum DSM 7523: DNA containing 8-oxoguanine + H2O -> DNA with an abasic site + 8-oxoguanine (bifunctional enzyme that catalyzes the excision of 8-oxoguanine by cleaving the N-glycosylic bond between the base and the deoxyribose moiety (glycosylase activity) and subsequently cleave the DNA backbone (lyase activity, EC 4.2.99.18)) [Lingaraju 2009]
Substrates and products in Pyrobaculum aerophilum DSM 7523: DNA containing 8-oxoguanine + H2O -> DNA with an abasic site + 8-oxoguanine (at 37°C and 47°C, the enzyme shows a slightly higher rate for the removal of 8-oxoguanine fom the double-stranded DNA substrate as compared to the single stranded substrate. At 5°C, the activity on 8-oxoguanine containing duplex DNA is much more strongly reduced than on the single-stranded substrate. For the double-stranded DNA substrates, the observed rate constants for both base excision and base excision/beta-lyase activity show a small but significant preference for 8-oxoguanine/G as against 8-oxoguanine/C and 8-oxoguanine/A) [Lingaraju 2009]

Protein in Saccharolobus solfataricus P2: ogg (Q97ZK2) [Faucher 2009]

References:
[Lingaraju 2009] Lingaraju, G.M.; Prota, A.E.; Winkler, F.K. Mutational studies of Pa-AGOG DNA glycosylase from the hyperthermophilic crenarchaeon Pyrobaculum aerophilum (2009), DNA Repair, 8, 857-864.
[Gogos 1999] Gogos, A.; Clarke, N.D. Characterization of an 8-oxoguanine DNA glycosylase from Methanococcus jannaschii (1999), J. Biol. Chem., 274, 30447-30450.
[Faucher 2010] Faucher, F.; Wallace, S.S.; Doublié, S. The C-terminal lysine of Ogg2 DNA glycosylases is a major molecular determinant for guanine/8-oxoguanine distinction (2010), J. Mol. Biol., 397, 46-56.
[Chung 2001] Chung, J.H.; Suh, M.J.; Park, Y.I.; Tainer, J.A.; Han, Y.S. Repair activities of 8-oxoguanine DNA glycosylase from Archaeoglobus fulgidus, a hyperthermophilic archaeon (2001), Mutat. Res., 486, 99-111.
[Lingaraju 2005] Lingaraju, G.M.; Sartori, A.A.; Kostrewa, D.; Prota, A.E.; Jiricny, J.; Winkler, F.K. A DNA glycosylase from Pyrobaculum aerophilum with an 8-oxoguanine binding mode and a noncanonical helix-hairpin-helix structure (2005), Structure, 13, 87-98.
[Faucher 2009] Faucher, F.; Duclos, S.; Bandaru, V.; Wallace, S.S.; Doublie, S. Crystal structures of two archaeal 8-oxoguanine DNA glycosylases provide structural insight into guanine/8-oxoguanine distinction (2009), Structure, 17, 703-712.
[Minoshima 2014] Minoshima, H.; Ikeda, Y.; Fujii, M.; Satoh, M.; Ishikawa, T.; Itoh, Y.; Kawashima-Ohya, Y.; Tomobe, K.; Omata, Y.; Kawashima, T. Specificity of Fur binding to the oxidative stress response gene promoter in the facultative anaerobic archaeon Thermoplasma volcanium (2014), Biol. Pharm. Bull., 37, 481-485.
[Fujii 2016] Fujii, M.; Hata, C.; Ukita, M.; Fukushima, C.; Matsuura, C.; Kawashima-Ohya, Y.; Tomobe, K.; Kawashima, T. Characterization of a thermostable 8-oxoguanine DNA glycosylase specific for GO/N mismatches from the thermoacidophilic archaeon Thermoplasma volcanium (2016), Archaea, 2016, 8734894 .